Organism: Homo sapiens

Regulation collected from pathway and interaction resources:
FOXP3 (Forkhead box protein P3) regulates transcription of [this gene product] [HTRIdb; PMID 20554955]
Binding partners, no direction known: CD151 [HINT, HuRI, IntAct; PMID 25910212, 25416956, 29892012, 32296183]

Intercellular roles and location: intracellular, plasma membrane, transmembrane, transmembrane predicted

Target: GRAMD1C
Identifier: Q8IYS0
Protein name: Protein Aster-C